SynGO synapse annotation of Slc17a5
Organism: Mus musculus
Type: Gene Ontology causal activity model
Rationale: Figure 2: Sialin (SLC17A5) is a constituent of hippocampal Synaptic Vesicles. "Immunohistochemistry with cultured hippocampal neurons indicated that sialin was approximately colocalized with synaptophysin, a marker of synaptic vesicles" "Immunoelectron microscopy indicated that a population of synaptophysin-containing vesicles possess sialin immunoreactivity (Fig. 2C). Quantitatively, 90% sialin-ImmunoGold particles were associated with 25% synaptophysin-containing vesicles." "Upon the addition of ATP, synaptic vesicles from hippocampus accumulated aspartate in carbonyl cyanide 3-chlorophenylhydrazone (CCCP)-sensitive manner, whereas synaptic vesicles from whole brain did not (Fig. 2D). These results suggested that sialin is a constituent of hippocampal synaptic vesicles and that tHA-sensitive ATP-dependent aspartate/glutamate transporters other than VGLUT were present in synaptic vesicles of hippocampus." Figure 4: Sialin-mediated vesicular storage of aspartate and glutamate. "Thus, we concluded that sialin was a vesicular aspartate and glutamate transporter with properties similar to but distinct from those of VGLUTs. This function of sialin explained why RNAi decreased exocytosis of both aspartate and glutamate in pinealocytes (Fig. 3E) and why glutamate is usually colocalized with aspartate in aspartate-secreting cells (10, 12-15). It is noteworthy that other members of the SLC17 anion transporter family did not exhibit any aspartate/glutamate transport activity (Table 2).". Experimental description: "Essentially the same procedure for purification and reconstitution of VGLUT was used as described in ref. 18. Wild-type and mutant mouse sialin were expressed in Sf9 cells, solubilized from the membrane with octyl glucoside, purified by affinity chromatography, and reconstituted into liposomes by dilution." "cDNAs of mouse and human SLC17A5 (GenBank accession no. NM172773 and NM012434, respectively) were cloned by PCR."

Annotated activities:
1. activity of Slc17a5 [cell-based assay, confocal microscopy, electron microscopy, immunodetection assay: PMID 18695252]
   occurs in: synaptic vesicle membrane (part of glutamatergic synapse (part of hippocampal formation)) [PMID 18695252]

Gene products: Slc17a5